Reaction: methanol:coenzyme M methyltransferase
KEGG reaction R09098

[Equation]
Methanol + Coenzyme M <=> 2-(Methylthio)ethanesulfonate + H2O

[Compounds]
H2O (C00001, H2O)
Methanol (C00132, CH4O)
Coenzyme M (C03576, C2H6O3S2)
2-(Methylthio)ethanesulfonate (C03920, C3H8O3S2)

[Substrate-product pairs]
Coenzyme M / 2-(Methylthio)ethanesulfonate (RC00035)
Methanol / 2-(Methylthio)ethanesulfonate (RC02440)

[Pathways]
Methane metabolism (map00680)
Metabolic pathways (map01100)
Microbial metabolism in diverse environments (map01120)
Carbon metabolism (map01200)

[Modules]
Methanogenesis, methanol => methane (M00356)

[Enzymes]
[methyl-Co(III) methanol-specific corrinoid protein]---coenzyme M methyltransferase (EC 2.1.1.246)
methanol---corrinoid protein Co-methyltransferase (EC 2.1.1.90)

[Orthologs]
methanol---5-hydroxybenzimidazolylcobamide Co-methyltransferase (mtaB, K04480)
[methyl-Co(III) methanol/glycine betaine-specific corrinoid protein]:coenzyme M methyltransferase (mtaA, K14080)
methanol corrinoid protein (mtaC, K14081)

[Comment]
two-step reaction (see R04384+R10000)
